OptFlux repository model iVS941: Secondary transporters
Organism: Methanosarcina acetivorans C2A
1 reaction and 2 genes.
The model file names no subsystems; reactions are grouped by the subsystem or pathway that their identifiers have in BiGG, VMH, KEGG or MetaCyc, so a group may be only a fragment of its pathway.

- Calcium [cytosol] + Sodium [extra_organism] <=> Calcium [extra_organism] + Sodium [cytosol]. calcium / sodium antiporter, encoded by MA_RS10455 [MA2008] or MA_RS14770 [MA2817] or MA_RS10455 [MA2008] or MA_RS14770 [MA2817].